Ortholog: tryptophan 5-halogenase
KEGG ortholog K22693
Symbol: pyrH
EC: 1.14.19.58

Functional classification
KEGG Orthology (KO) > Not Included in Pathway or Brite > Unclassified: metabolism > Enzymes with EC numbers
Enzymes > 1. Oxidoreductases > 1.14  Acting on paired donors, with incorporation or reduction of molecular oxygen > 1.14.19  With oxidation of a pair of donors resulting in the reduction of O2 to two molecules of water > 1.14.19.58  tryptophan 5-halogenase

Cross-references
COG: COG0665

References
Zehner S et al. A regioselective tryptophan 5-halogenase is involved in pyrroindomycin biosynthesis in Streptomyces rugosporus LL-42D005. Chem Biol 12:445-52 (2005) doi:10.1016/j.chembiol.2005.02.005
Zhu X et al. Structural insights into regioselectivity in the enzymatic chlorination of tryptophan. J Mol Biol 391:74-85 (2009) doi:10.1016/j.jmb.2009.06.008
